Ccr6: innate immunity interactions
Curated in InnateDB. Organism: Mus musculus.

- Ccr6 interacts with Ccl20 (physical association). fluorescence technology, epithelial cell, embryonic kidney cell line, PMID 9862452
- Ccr6 interacts with Prdm1 (physical association; Ccr6 dna). chromatin immunoprecipitation assay, T cell, spleen, PMID 24120360
- Ccr6 interacts with Stat3 (physical association; Ccr6 dna). chromatin immunoprecipitation array, T-helper 17 cell, spleen, PMID 20493732